Organism: Arabidopsis thaliana
Source: AraCyc PMN 17

Steps:
1. L-homoserine + ATP => H+ + O-phospho-L-homoserine + ADP (EC 2.7.1.39)
   enzyme: homoserine kinase, encoded by HSK (AT2G17265); located in chloroplast; evidence: PMID 10562426. Note: The Arabidopsis homoserine kinase is most likely located in the chloroplast given that the protein has a plastid transit peptide. The protein is encoded by a single gene in the Arabidopsis genome.
   enzyme: homoserine kinase, encoded by AT4G35295
2. L-cysteine + O-phospho-L-homoserine => L-cystathionine + phosphate (EC 2.5.1.160)
   enzyme: plant cystathionine gamma-synthase, encoded by AT1G33320
   enzyme: cystathionine γ-synthase, encoded by AT3G01120
3. L-cystathionine => 2-aminoprop-2-enoate + L-homocysteine (EC 4.4.1.8)
   no enzyme is linked to this step in the database
4. 2-aminoprop-2-enoate => 2-iminopropanoate (spontaneous)
5. 2-iminopropanoate + H2O => pyruvate + ammonium (EC 3.5.99.10; spontaneous)
   enzyme: 2-iminobutanoate/2-iminopropanoate deaminase, encoded by AT3G20390
6. 5-methyltetrahydropteroyl tri-L-glutamate + L-homocysteine => tetrahydropteroyl tri-L-glutamate + L-methionine (EC 2.1.1.14)
   enzyme: methionine synthase, encoded by AT3G03780; evidence: PMID 15024005. Note: Arabidopsis contains three isoforms of methionine synthase, one located in the chloroplast and involved in de novo methionine synthesis (AtMS3), and the other two in the cytosol which are involved in the SAM cycle (AtMS1 and AtMS2). The vitamin B12-independent methionine synthases AtMS1 and AtMS2 have a clear substrate preference with polyglutamate forms of 5-methyltetrahydrofolate as the methyl donor. The monoglutamate form is not efficiently accepted.
   enzyme: 5-methyltetrahydropteroyltriglutamate:homocysteine S-methyltransferase, encoded by AT5G17920; evidence: PMID 15024005. Note: Arabidopsis contains three isoforms of methionine synthase, one located in the chloroplast and involved in de novo methionine synthesis (AtMS3), and the other two in the cytosol which are involved in the SAM cycle (AtMS1 and AtMS2). The vitamin B12-independent methionine synthases AtMS1 and AtMS2 have a clear substrate preference with polyglutamate forms of 5-methyltetrahydrofolate as the methyl donor. The monoglutamate form is not efficiently accepted.
   follows step 3

Genes (14): HSK, AT4G35295, AT1G33320, MTO1, AT3G20390, MS2, ATMS1, MS3, HMT-1, HMT2, HMT3, CORI3, CBL, AT4G23590

The pathway described above is: L-methionine biosynthesis II

Identifier: PWY-702
Pathway class: L-methionine De Novo Biosynthesis
Part of: superpathway of L-lysine, L-threonine and L-methionine biosynthesis II
Linked pathways: L-methionine -> S-adenosyl-L-methionine biosynthesis; L-homoserine -> L-homoserine biosynthesis
References: PMID 11788756, 9531508, 9636232, 10747987, 3309561, 11309147

Summary:
Supporting evidence for this pathway in Arabidopsis thaliana col: This pathway is on the list of Common Viridiplantae Pathways (CVP) generated for the COMET project, which includes pathways that are thought to be present in all or most Viridiplantae species including algae. All UPP pathways are automatically imported into databases regardless of Pathologic predictions. Summary from MetaCyc: General Background L-methionine (Met) is one of the proteinogenic amino acids. In addition to its role in protein biosynthesis, L-methionine is required for a number of important cellular functions, including the initiation of protein synthesis, the methylation of DNA, rRNA and xenobiotics, and the biosynthesis of cysteine, phospholipids and polyamines. In all metzoa L-methionine is an essential amino acid (an indispensable amino acid that cannot be synthesized de novo) and must be supplied in the diet. Some bacteria can synthesize methionine using organic sulfur through transsulfuration of O-succinyl-L-homoserine with L-cysteine to form L-cystathionine. Cystathionine is then cleaved to L-homocysteine, which is methylated to methionine (L-methionine biosynthesis I) [PMID 3309561]. Plants use a modification of this pathway, where O-phospho-L-homoserine, instead of O-succinyl-L-homoserine, is the intermediate converting homoserine to cystathionine (this pathway). Other bacteria, as well as yeast and fungi, can use a different route in which they directly assimilate inorganic sulfur by a sulfhydrylation (see L-methionine biosynthesis III). In that route hydrogen sulfide, the final product of microbial sulfate reduction (see MetaCyc pathway assimilatory sulfate reduction I) reacts with O-acetylated homoserine, with replacement of the acetyl group by sulfide to form L-homocysteine, which is once again methylated to methionine (see L-homocysteine biosynthesis). Most methanogenic archaea utilize yet a different pathway. While these organisms also use hydrogen sulfide as the sulfur source, the other precursor for L-homocysteine production is L-aspartate 4-semialdehyde, produced from L-aspartate (see L-methionine biosynthesis IV). Methylation of L-homocysteine is catalyzed by either a cobalamin-dependent enzyme (EC 2.1.1.13) or a cobalamin-independent enzyme (EC 2.1.1.14), depending upon the species or growth conditions [PMID 9409150, 12948640]. About This Pathway In plants the nitrogen and carbon skeleton of methionine comes from L-homoserine, the sulfur atom from L-cysteine, and the methyl group from folate. Methionine biosynthesis in plants differs from that in microorganisms, as O-phospho-L-homoserine, rather than O-succinyl-L-homoserine, is the intermediate converting L-homoserine to L-cystathionine. Plants also have additional enzymes (EC 2.1.1.10) that can methylate L-homocysteine to L-methionine, using S-methyl-L-methionine and S-adenosyl-L-methionine as the methyl donors. However, those enzymes participate in the S-methyl-L-methionine cycle rather than in in vivo methionine biosynthesis [PMID 11309147].
